Regulator: migalastat
Type: chemical
Organism: Homo sapiens
Identifier: CHEBI:135923

Targets:
1. migalastat (chemical) down-regulates the activity of GLA by chemical inhibition. PMID 10866822